Saccharomyces cerevisiae S288C: enzymatic reactions outside pathways, EC 6.1

Source: YeastPathways

Reactions:
- a tRNAGly + glycine + ATP => a glycyl-[tRNAGly] + diphosphate + AMP (EC 6.1.1.14; GLYCINE--TRNA-LIGASE-RXN)
   enzyme: Glycyl-tRNA Synthase, encoded by GRS2 (YPR081C), GRS1 (YBR121C)
- a tRNAVal + L-valine + ATP => an L-valyl-[tRNAVal] + diphosphate + AMP (EC 6.1.1.9; VALINE--TRNA-LIGASE-RXN)
   enzyme: VAlyl-tRNA Synthetase, encoded by VAS1 (YGR094W)
- a tRNATyr + L-tyrosine + ATP => an L-tyrosyl-[tRNATyr] + diphosphate + AMP (EC 6.1.1.1; TYROSINE--TRNA-LIGASE-RXN)
   enzyme: Mitochondrial aminoacyl-tRNA Synthetase, tyrosine (Y), encoded by MSY1 (YPL097W)
   enzyme: TYrosyl-tRNA Synthetase, encoded by TYS1 (YGR185C)
- L-tryptophan + a tRNATrp + ATP => AMP + diphosphate + an L-tryptophanyl-[tRNATrp] (EC 6.1.1.2; TRYPTOPHAN--TRNA-LIGASE-RXN)
   enzyme: W (tryptophan) RS (tRNA synthetase), encoded by WRS1 (YOL097C)
   enzyme: Mitochondrial aminoacyl-tRNA Synthetase, tryptophan (W), encoded by MSW1 (YDR268W)
- a tRNAThr + L-threonine + ATP => an L-threonyl-[tRNAThr] + diphosphate + AMP (EC 6.1.1.3; THREONINE--TRNA-LIGASE-RXN)
   enzyme: Mitochondrial aminoacyl-tRNA Synthetase, Threonine, encoded by MST1 (YKL194C)
   enzyme: THreonyl tRNA Synthetase, encoded by THS1 (YIL078W)
- a tRNAser + L-serine + ATP => an L-seryl-[tRNAser] + diphosphate + AMP (EC 6.1.1.11; SERINE--TRNA-LIGASE-RXN)
   enzyme: serine—tRNA ligase, encoded by DIA4 (YHR011W), SES1 (YDR023W)
- a tRNAsec + L-serine + ATP => an L-seryl-[tRNAsec] + diphosphate + AMP (EC 6.1.1.11; RXN0-2161)
   enzyme: serine—tRNA ligase, encoded by DIA4 (YHR011W), SES1 (YDR023W)
- initiator tRNAMet + L-methionine + ATP => an L-methionyl-[initiator tRNAMet] + diphosphate + AMP (EC 6.1.1.10; RXN-16165)
   enzyme: methionine--tRNA ligase, encoded by MSM1 (YGR171C)
- a tRNAPro + L-proline + ATP => an L-prolyl-[tRNAPro] + diphosphate + AMP (EC 6.1.1.15; PROLINE--TRNA-LIGASE-RXN)
   enzyme: proline—tRNA ligase, encoded by YHR020W, AIM10 (YER087W)
- a tRNAPhe + L-phenylalanine + ATP => an L-phenylalanyl-[tRNAPhe] + diphosphate + AMP (EC 6.1.1.20; PHENYLALANINE--TRNA-LIGASE-RXN)
   enzyme: Mitochondrial aminoacyl-tRNA Synthetase, Phenylalanine (F), encoded by MSF1 (YPR047W)
   enzyme: phenylalanyl (F)-tRNA Synthetase, gene not recorded (protein CPX-1738)
- elongator tRNAMet + L-methionine + ATP => an L-methionyl-[elongator tRNAMet] + diphosphate + AMP (EC 6.1.1.10; METHIONINE--TRNA-LIGASE-RXN)
   enzyme: Mitochondrial aminoacyl-tRNA Synthetase, Methionine, encoded by MSM1 (YGR171C)
   enzyme: MEthionyl-tRNA Synthetase, encoded by MES1 (YGR264C)
- L-lysine + a tRNALys + ATP => an L-lysyl-[tRNALys] + diphosphate + AMP (EC 6.1.1.6; LYSINE--TRNA-LIGASE-RXN)
   enzyme: Mitochondrial aminoacyl-tRNA Synthetase, lysine (K), encoded by MSK1 (YNL073W)
   enzyme: Lysyl (K) tRNA Synthetase, encoded by KRS1 (YDR037W)
- a tRNALeu + L-leucine + ATP => an L-leucyl-[tRNALeu] + diphosphate + AMP (EC 6.1.1.4; LEUCINE--TRNA-LIGASE-RXN)
   enzyme: Cell Division Cycle, encoded by CDC60 (YPL160W)
   enzyme: Nuclear Accommodation of Mitochondria, encoded by NAM2 (YLR382C)
- a tRNAIle + L-isoleucine + ATP => an L-isoleucyl-[tRNAIle] + diphosphate + AMP (EC 6.1.1.5; ISOLEUCINE--TRNA-LIGASE-RXN)
   enzyme: Isoleucyl tRNA Synthetase of Mitochondria, encoded by ISM1 (YPL040C)
   enzyme: isoleucine--tRNA ligase, encoded by ILS1 (YBL076C)
- a tRNAHis + L-histidine + ATP => an L-histidyl-[tRNAHis] + diphosphate + AMP (EC 6.1.1.21; HISTIDINE--TRNA-LIGASE-RXN)
   enzyme: Histidine-Trna Synthetase, encoded by HTS1 (YPR033C)
- a tRNAGln + L-glutamine + ATP => an L-glutaminyl-[tRNAGln] + diphosphate + AMP (EC 6.1.1.18; GLUTAMINE--TRNA-LIGASE-RXN)
   enzyme: GLutamiNe metabolism, encoded by GLN4 (YOR168W)
- a tRNAglu + L-glutamate + ATP => an L-glutamyl-[tRNAGlu] + diphosphate + AMP (EC 6.1.1.17; GLURS-RXN)
   enzyme: Mitochondrial aminoacyl-tRNA Synthetase, Glutamate (E), encoded by MSE1 (YOL033W)
   enzyme: GlUtamyl-tRNA Synthetase, encoded by GUS1 (YGL245W)
- a tRNACys + L-cysteine + ATP => an L-cysteinyl-[tRNACys] + diphosphate + AMP (EC 6.1.1.16; CYSTEINE--TRNA-LIGASE-RXN)
   enzyme: YNL247W, encoded by YNL247W
- tRNAasp + L-aspartate + ATP => an L-aspartyl-[tRNAasp] + diphosphate + AMP (EC 6.1.1.23, 6.1.1.12; ASPARTATE--TRNA-LIGASE-RXN)
   enzyme: Mitochondrial aminoacyl-tRNA Synthetase, Aspartate (D), encoded by MSD1 (YPL104W)
- tRNAAsn + L-asparagine + ATP => an L-asparaginyl-[tRNAAsn] + diphosphate + AMP (EC 6.1.1.22; ASPARAGINE--TRNA-LIGASE-RXN)
   enzyme: asparagine--tRNA ligase, encoded by DED81 (YHR019C), SLM5 (YCR024C)
- a tRNAArg + L-arginine + ATP => an L-arginyl-[tRNAArg] + diphosphate + AMP (EC 6.1.1.19; ARGININE--TRNA-LIGASE-RXN)
   enzyme: arginine--tRNA ligase, encoded by MSR1 (YHR091C), YDR341C
- a tRNAAla + L-alanine + ATP => an L-alanyl-[tRNAAla] + diphosphate + AMP (EC 6.1.1.7; ALANINE--TRNA-LIGASE-RXN)
   enzyme: putative alanine--tRNA ligase, encoded by YNL040W
   enzyme: ALAnyl-tRNA synthetase, encoded by ALA1 (YOR335C)
